Sucrose metabolism in Klebsiella pneumoniae

Class: Glycan biosynthesis

Member: 6-phospho-alpha-glucosidase, gene aglB, UniProt Q9AGA6, EC 3.2.1.122
  alpha-maltose 6'-phosphate + H2O => D-glucose 6-phosphate + D-glucose [RHEA:20421] PMID:11473129
  Cofactors: NAD(+), Mn(2+), Co(2+), Ni(2+)
  Function: Is involved in the catabolism of alpha-glycosides accumulated via a phosphoenolpyruvate-dependent phosphotransferase system (PEP-PTS). Hydrolyzes a wide variety of 6-phospho-alpha-D-glucosides including maltose-6'-phosphate, isomaltose-6'-phosphate, maltitol-6-phosphate, trehalose-6-phosphate and the 6'-phosphorylated derivatives of the five linkage-isomeric alpha-D-glucosyl-D-fructoses: trehalulose-6'-phosphate, turanose-6'-phosphate, maltulose-6'-phosphate, leucrose-6'-phosphate, and palatinose-6'-phosphate. However, sucrose-6-phosphate is not a substrate for this enzyme.
Member: Sucrose-6-phosphate hydrolase, gene scrB, UniProt P27217, EC 3.2.1.26
  Hydrolysis of terminal non-reducing beta-D-fructofuranoside residues in beta-D-fructofuranosides.
  Location: Cytoplasm
